Organism: Homo sapiens
Assembly: Homotrimer

Components:
- COL10A1 (Collagen alpha-1(X) chain, UniProt Q03692), 3 copies

PDB structures: 1GR3
Evidence: physical interaction evidence used in manual assertion (ECO:0000353); intact:EBI-11705952
References: PMID 1916105, PMID 17876790

Complex: Collagen type X trimer
Complex Portal accession: CPX-1749
Also called: Type X collagen

Major constituent of the pericellular matrix of hypertrophic chondrocytes within the cartilage growth plate, and the expression of collagen X during endochondral ossification is intimately linked to the onset of cartilage calcification and extracellular matrix remodeling. Collagen X interactions within the cartilage extracellular matrix may establish the correct microenvironment for matrix mineralization and subsequent bone development.

Properties: Triple-helices consisting of about 1000 amino acids per chain forming a coiled coil structure. Each polypeptide forms a left-handed helix in which every third residue, glycine, comes into the centre of the superhelix.

Gene Ontology: collagen type X trimer (GO:0005599); extracellular matrix structural constituent (GO:0005201); calcium ion binding (GO:0005509); extracellular matrix (GO:0031012)